Pathway: malonyl-CoA biosynthesis
Organism: Shigella flexneri serotype 5b (strain 8401)

Class: Lipid metabolism

Sub-pathway: malonyl-CoA from acetyl-CoA
Step 1 of 1: Acetyl-coenzyme A carboxylase carboxyl transferase subunit alpha, gene accA (SFV_0168), UniProt Q0T824, EC 2.1.3.15
  N(6)-carboxybiotinyl-L-lysyl-[protein] + acetyl-CoA = N(6)-biotinyl-L-lysyl-[protein] + malonyl-CoA [RHEA:54728]
  Location: Cytoplasm
  Evidence for the pathway: by sequence model
Step 1 of 1: Acetyl-coenzyme A carboxylase carboxyl transferase subunit beta, gene accD (SFV_2385), UniProt Q0T2G9, EC 2.1.3.15
  N(6)-carboxybiotinyl-L-lysyl-[protein] + acetyl-CoA = N(6)-biotinyl-L-lysyl-[protein] + malonyl-CoA [RHEA:54728]
  Cofactors: Zn(2+)
  Location: Cytoplasm
  Evidence for the pathway: by sequence model
